Organism: Homo sapiens
Source: scConnect, family

Members (10):
1. ATP1A1, ATP1A2, ATP1A3, ATP1A4, ATP1B1, ATP1B2, ATP1B3, FXYD1, FXYD2, FXYD3

Category: Na+/K+-ATPases